# Il31ra
Organism: Mus musculus
Protein name: Interleukin-31 receptor subunit alpha

Ligands in cell-cell communication lists:
Il31 (Interleukin-31): listed by Baccin 2020, Cain 2020, CellTalkDB, ConnectomeDB2025, NicheNet v1, OmniPath ligrecextra, Skelly 2018; inferred from the human pair; stimulation; Interleukin; secreted ligand; curators' verdict: not expressed; PMID 15184896, 21982586, 23331499, 15194700